Olinciguat (USAN/INN)
KEGG drug D11475

Properties
- Formula: C21H16F5N7O3
- Exact mass: 509.1235
- Mol weight: 509.3889

Efficacy
- Vasodilator, Guanylate cyclase activator

Targets
- GUCY1A
- GUCY1B

Pathways of the targets
- Vascular smooth muscle contraction (hsa04270)
- Platelet activation (hsa04611)

Class
- Cardiovascular agent
- DG03006  Guanylate cyclase activator

Classification
- Drug groups > Cardiovascular agent > DG03006  Guanylate cyclase activator
- Target-based classification of drugs > Enzymes > Lyases (EC4) > Phosphorus-oxygen lyases > GUCY1A
- Target-based classification of drugs > Enzymes > Lyases (EC4) > Phosphorus-oxygen lyases > GUCY1B

Comment
- Treatment of cardiovascular disorders

Cross-references
- CAS: 1628732-62-6
- PubChem: 384585451
